5,6-Indolinediol (cpd17853) in ModelSEED biochemistry

formula C8H9NO2, charge 0; SMILES Oc1cc2c(cc1O)NCC2; InChIKey VGSVNUGKHOVSPK-UHFFFAOYSA-N

Synonyms: 2-Descarboxy-cyclo-dopa; 2-descarboxy-cyclo-dopa; Indoline-5,6-diol

KEGG C17756; MetaCyc CPD-8853

Formed in:
- Dopamine quinone => H+ + 5,6-Indolinediol (rxn15812)
- Dopamine quinone + Donor-H2 <=> H+ + 5,6-Indolinediol + Acceptor (rxn45660)
Consumed in:
- H+ + Betalamic acid + 5,6-Indolinediol <=> H2O + 2-Descarboxy-betanidin (rxn15813)
- H+ + Betalamic acid + 5,6-Indolinediol + Acceptor <=> H2O + 2-Descarboxy-betanidin + Donor-H2 (rxn41209)